IscR regulon
Saccharophagus degradans 2-40, RegPrecise 3

Biological process: Iron-sulfur cluster biogenesis
Effector: Iron-sulfur cluster redox state
Regulator family: Rrf2
Regulator locus tag: Sde_1412
Regulog: IscR - Oceanospirillales/Alteromonadales
Regulator type: Transcription factor
Regulation mode: activator (repressor)
Size: 12 genes in 4 operons
Method: comparative genomics reconstruction; positions are relative to the first gene's start codon

Regulated operons:
- ydhD. Site: ATACCCGAGTAAATAACTCAGATTT at -68 (score 5.4). Genes: ydhD (Sde_2438): Probable monothiol glutaredoxin ydhD.
- erpA. Site: ATACTTGATTGTTTTAGTCGGTTAA at -66 (score 6.1). Genes: erpA (Sde_0836): ErpA, essential respiratory protein A / probable iron binding protein from the HesB_IscA_SufA family.
- nfuA. Site: ATAACCGACAAATTTACTAGGTCTT at -38 (score 5.4). Genes: nfuA (Sde_2009): NfuA Fe-S protein maturation.
- iscR-iscS-sufB-sufC-sufD-sufS-sufA-sufT-sufE. Site: ATACTTGATTGAAATGCTAGGTTAT at -61 (score 6). Genes: iscR (Sde_1412): Iron-sulfur cluster regulator IscR; iscS (Sde_1413): Cysteine desulfurase (EC 2.8.1.7), IscS subfamily; sufB (Sde_1414): Iron-sulfur cluster assembly protein SufB; sufC (Sde_1415): Iron-sulfur cluster assembly ATPase protein SufC; sufD (Sde_1416): Iron-sulfur cluster assembly protein SufD; sufS (Sde_1417): Cysteine desulfurase (EC 2.8.1.7), SufS subfamily; sufA (Sde_1418): Iron binding protein SufA for iron-sulfur cluster assembly; sufT (Sde_1419): Iron sulfur cluster assembly protein SufT; sufE (Sde_1420): Sulfur acceptor protein SufE for iron-sulfur cluster assembly.
